One subsystem of OptFlux repository model iCyn731, a genome-scale metabolic model of an organism that the file does not name: 5 reactions and 5 genes.
The model file names no subsystems; reactions are grouped by the subsystem or pathway that their identifiers have in BiGG, VMH, KEGG or MetaCyc, so a group may be only a fragment of its pathway.

1. Isocitrate:NADP+ oxidoreductase (decarboxylating), EC 1.1.1.42
   NADP + Isocitrate <=> 2-Oxoglutarate + NADPH + CO2  (cytosol)
   Genes: Cyan7425_2071

2. L-Glutamate:L-cysteine gamma-ligase (ADP-forming), EC 6.3.2.2
   L-Glutamate + ATP + L-Cysteine => H+ + ADP + Phosphate + gamma-Glutamylcysteine  (cytosol)
   Genes: Cyan7425_1837

3. gamma-L-Glutamyl-L-cysteine:glycine ligase (ADP-forming), EC 6.3.2.3
   ATP + Glycine + gamma-Glutamylcysteine => H+ + ADP + Phosphate + GSH  (cytosol)
   Genes: Cyan7425_4828

4. glutathione:NADP+ oxidoreductase, EC 1.8.1.7
   NADP + 2 GSH <=> H+ + NADPH + Oxidized glutathione  (cytosol)
   Genes: Cyan7425_3289

5. gamma-L-Glutamyl-L-cysteinyl-glycine:spermidine ligase (ADP-forming), EC 6.3.1.8
   ATP + GSH + Spermidine => H+ + ADP + Phosphate + Glutathionylspermidine  (cytosol)
   Genes: Cyan7425_4889

Subsystem: Glutathione metabolism